MNXR119466: reaction in the MetaNetX namespace

Reaction: H(+) (MNXM1) + 2-aminoprop-2-enoate (MNXM734499) + chloride (MNXM735978) = 3-chloro-D-alanine (MNXM733148)
Mass and charge balanced.

The same reaction in each source database:
- MetaCyc RXN-15584: 3-chloro-D-alanine = 2-aminoprop-2-enoate + chloride + H+
- Rhea 43032: 3-chloro-D-alanine = 2-aminoprop-2-enoate + chloride + H(+)
- ModelSEED rxn44667: 3-Chloro-L-alanine = H+ + Cl- + Dehydroalanine
